Pathway figure: Actin Regulators Involved in the Function and Related Diseases of Lymphocytes
Paper: The Actin Regulators Involved in the Function and Related Diseases of Lymphocytes. Jianxuan Sun, et al. Front Immunol. 2022;13:799309. PMC8965893, F6
Candidate Homo sapiens genes, from OCR of the figure and alias matching: MAP2K7, MAP2K1, MAP2K2, CD28, PPA1, NPY4R, NPY4R2, PTPA, CD2, PIK3CA, PIK3CB, PIK3CD, PIK3CG, PIK3R3, PIK3R4, PIK3R5, PIK3R6, PIK3R1, PIK3R2, CFL1, CFL2, DSTN, ACTA1, ACTA2, ACTB, ACTC1, ACTG1, ACTG2, ERVW-4, HSPG2, PLCE1, PLCZ1, PLCB1, PLCB2, PLCB3, PLCB4, PLCD1, PLCD3, PLCD4, PLCG1, PLCG2, CD247, CD3D, CD3E, CD3G, TRBV20OR9-2, TRA, TRB, TRD, TRG

Caption: Cofilin involves in T cell signaling. Several signaling pathways in T cells contain cofilin, including: (A) PLC-PIP2 pathway belonging to the TCR signaling, (B) protein phosphorylation belonging to co-stimulation signaling, and (C) protein oxidation. Activated cofilin can mediate actin entry into the nucleus and play a regulatory role in gene transcription. PP1/PP2A: protein serine/threonine phosphatases of type 1 and type 2A, ROS, reactive oxygen species.
